CTP biosynthesis via de novo pathway in Vibrio cholerae serotype O1 (strain M66-2)

Class: Pyrimidine metabolism

Sub-pathway: CTP from UDP
Step 2 of 2: CTP synthase, gene pyrG (VCM66_2371), UniProt C3LQZ1, EC 6.3.4.2
  UTP + L-glutamine + ATP + H2O = CTP + L-glutamate + ADP + phosphate + 2 H(+) [RHEA:26426]
  L-glutamine + H2O = L-glutamate + NH4(+) [RHEA:15889]
  UTP + NH4(+) + ATP = CTP + ADP + phosphate + 2 H(+) [RHEA:16597]
  Regulation: Allosterically activated by GTP, when glutamine is the substrate; GTP has no effect on the reaction when ammonia is the substrate. The allosteric effector GTP functions by stabilizing the protein conformation that binds the tetrahedral intermediate(s) formed during glutamine hydrolysis. Inhibited by the product CTP, via allosteric rather than competitive inhibition.
  Function: Catalyzes the ATP-dependent amination of UTP to CTP with either L-glutamine or ammonia as the source of nitrogen. Regulates intracellular CTP levels through interactions with the four ribonucleotide triphosphates.
  Evidence for the pathway: by sequence model
